Reaction: H2O + NADP+ + N2-(D-1-Carboxyethyl)-L-lysine <-> Pyruvate + H+ + L-Lysine + NADPH (SABIO-RK)